Curated chemical-gene interactions, Comparative Toxicogenomics Database
Organism: Chlorocebus aethiops

The compound results in increased expression of protein:
- NDUFS1 (PMID 11313346)

Compound: Hemin (MeSH D006427)
